Phenylephrine
Simiiformes sp., Comparative Toxicogenomics Database, MeSH D010656

Effects on cell and tissue processes:
- Phenylephrine results in increased vasoconstriction, in Veins (PMID 3656788)
